Ligand: Glycyl-glycine
Organism: Homo sapiens

Receptors in cell-cell communication lists:
1. SLC15A1 (Solute carrier family 15 member 1): listed by MEBOCOST; metabolite transporter